Organism: Homo sapiens
Category: Metabolic

Proteins
Cytochrome P450 3A4 (CYP3A4, P08684)

Compounds and other labels in the diagram
Liver; Remifentanil

Summary
Metabolites of Remifentanil are predicted with biotransformer.

References
PMID 35536252, PMID 11181494, PMID 3460094, PMID 3267210

Pathway: Remifentanil Predicted Metabolism Pathway (SMP0174613, PW176288)